Tetrahydrofolate interconversion in Streptococcus pyogenes serotype M12 (strain MGAS9429)

Class: One-carbon metabolism

Member: Formate--tetrahydrofolate ligase 1, gene fhs1 (MGAS9429_Spy1030), UniProt Q1JLK2, EC 6.3.4.3
  (6S)-5,6,7,8-tetrahydrofolate + formate + ATP = (6R)-10-formyltetrahydrofolate + ADP + phosphate [RHEA:20221]
  Evidence for the pathway: by sequence model
Member: Formate--tetrahydrofolate ligase 2, gene fhs2 (MGAS9429_Spy1785), UniProt Q1JJK1, EC 6.3.4.3
  (6S)-5,6,7,8-tetrahydrofolate + formate + ATP = (6R)-10-formyltetrahydrofolate + ADP + phosphate [RHEA:20221]
  Evidence for the pathway: by sequence model
Member: Bifunctional protein FolD, gene folD (MGAS9429_Spy1228), UniProt Q1JL04, EC 1.5.1.5, 3.5.4.9
  (6R)-5,10-methylene-5,6,7,8-tetrahydrofolate + NADP(+) = (6R)-5,10-methenyltetrahydrofolate + NADPH [RHEA:22812]
  (6R)-5,10-methenyltetrahydrofolate + H2O = (6R)-10-formyltetrahydrofolate + H(+) [RHEA:23700]
  Evidence for the pathway: by sequence model
Member: Serine hydroxymethyltransferase, gene glyA (MGAS9429_Spy0984), UniProt Q1JLP8, EC 2.1.2.1
  (6R)-5,10-methylene-5,6,7,8-tetrahydrofolate + glycine + H2O = (6S)-5,6,7,8-tetrahydrofolate + L-serine [RHEA:15481]
  Cofactors: pyridoxal 5'-phosphate
  Location: Cytoplasm
  Evidence for the pathway: by sequence model
